3-[(1R,2S,6R)-5-oxo-7-oxabicyclo[4.1.0]hept-2-yl]-L-alanine (cpd34396) in ModelSEED biochemistry

formula C9H13NO4, charge 0, mass 199.206; SMILES [NH3+][C@@H](C[C@@H]1CCC(=O)[C@@H]2O[C@H]12)C(=O)[O-]; InChIKey KHVZXXWDPSCGEK-MGVQOFIGSA-N

Synonyms: (2S)-2-azaniumyl-3-[(1R,2S,6R)-5-oxo-7-oxabicyclo[4.1.0]hept-2-yl]propanoate; L-anticapsin; L-anticapsin zwitterion

MetaCyc CPD-17509; ChEBI 84310

Formed in:
- NAD + (2S)-2-amino-3-[(1R,2S,5R,6S)-5-hydroxy-7-oxabicyclo[4.1.0]heptan-2-yl]propanoate <=> NADH + H+ + 3-[(1R,2S,6R)-5-oxo-7-oxabicyclo[4.1.0]hept-2-yl]-L-alanine (rxn41949, EC 1.1.1.385)
Consumed in:
- ATP + L-Alanine + 3-[(1R,2S,6R)-5-oxo-7-oxabicyclo[4.1.0]hept-2-yl]-L-alanine <=> ADP + Phosphate + H+ + KM 208 (rxn46808, EC 6.3.2.49)